Organism: Arabidopsis thaliana
Source: PlantGSEA

Genes (33):
GATL2, GATL3, GATL4, GATL6, GATL7, GAUT1, GAUT10, GAUT12, GAUT13, GAUT14, GAUT15, GAUT2, GAUT3, GAUT4, GAUT6, GAUT7, GAUT9, GolS2, GolS3, GolS4, GolS5, GolS6, GolS7, LGT8, LGT9,
PARVUS, PGSIP1, PGSIP2, PGSIP3, PGSIP5, PGSIP7, PGSIP8, QUA1

Gene set: GLYCOSYLTRANSFERASE_GENE_FAMILIES_GLYCOSYLTRANSFERASE-_FAMILY_8
Glycosyltransferase Gene Families ,Glycosyltransferase- Family 8
Collection: other
